Curated chemical-gene interactions, Comparative Toxicogenomics Database
Organism: Homo sapiens

The compound results in decreased expression of protein:
- BCL2, BCL2L1, BIRC5, CDK4, RAF1, XIAP (PMID 34291863)
- MMP14, TIMP2 (PMID 18495463)
- WT1 (PMID 18034345)

The compound results in decreased expression of mRNA:
- BAK1, BCL2L1, CASP3, CASP8, CASP9 (PMID 33582110)
- WT1 (PMID 18034345)

The compound results in increased expression of mRNA:
- GCLM, HMOX1, NQO1 (PMID 19188863)
- CDKN1A, GADD45A (PMID 33582110)

The compound results in increased expression of protein:
- GCLM, HMOX1, NQO1 (PMID 19188863)
- BAX (PMID 34291863)

The compound results in increased cleavage of protein:
- CASP3, CASP9, PARP1 (PMID 34291863)

The compound results in decreased activity of protein:
- ABCC1, ABCC2 (PMID 15885658)

The compound results in decreased secretion of protein:
- APP (PMID 19715544)
- PLAU (PMID 18495463)

The compound affects the expression of mRNA:
- KDR, VEGFA (PMID 17960570)

The compound results in increased activity of protein:
- CASP9 (PMID 33582110)

The compound results in increased secretion of protein:
- INS (PMID 19188863)

The compound binds to protein:
- PPARG (PMID 15713005)

Interactions in context:
- [bisdemethoxycurcumin co-treated with Curcumin co-treated with the compound] inhibits the reaction [VEGFA protein results in increased phosphorylation of AKT1 protein] (PMID 35752269)
- the compound inhibits the reaction [VEGFA protein results in increased phosphorylation of AKT1 protein] (PMID 35752269)
- the compound inhibits the reaction [APP protein binds to APP protein] (PMID 19715544)
- the compound analog inhibits the reaction [Thapsigargin results in increased expression of ATF6 protein] (PMID 26264395)
- the compound analog inhibits the reaction [Thapsigargin results in increased expression of CASP12 protein modified form] (PMID 26264395)
- the compound inhibits the reaction [Peroxynitrous Acid results in increased activity of CASP3 protein] (PMID 19188863)
- the compound inhibits the reaction [malondialdehyde-low density lipoprotein, human results in increased expression of CD36 mRNA] (PMID 23386263)
- the compound inhibits the reaction [Tetradecanoylphorbol Acetate results in increased expression of CD36 mRNA] (PMID 23386263)
- the compound inhibits the reaction [Tetradecanoylphorbol Acetate results in increased expression of CD36 protein] (PMID 23386263)
- the compound binds to and results in decreased activity of CYP19A1 protein (PMID 39746524)
- the compound analog inhibits the reaction [Thapsigargin results in increased expression of DDIT3 protein] (PMID 26264395)
- the compound analog inhibits the reaction [Thapsigargin results in increased phosphorylation of EIF2AK3 protein] (PMID 26264395)
- benzyloxycarbonylleucyl-leucyl-leucine aldehyde inhibits the reaction [the compound results in increased degradation of ERBB2 protein] (PMID 34291863)
- the compound results in decreased expression of and results in increased degradation of ERBB2 protein (PMID 34291863)
- ERBB2 protein results in increased susceptibility to the compound (PMID 34291863)
- the compound analog inhibits the reaction [Thapsigargin results in increased phosphorylation of ERN1 protein] (PMID 26264395)
- the compound promotes the reaction [malondialdehyde-low density lipoprotein, human results in increased expression of HMOX1 mRNA] (PMID 23386263)
- the compound analog inhibits the reaction [Thapsigargin results in increased expression of HSPA5 protein] (PMID 26264395)
- [bisdemethoxycurcumin co-treated with Curcumin co-treated with the compound] inhibits the reaction [VEGFA protein results in increased phosphorylation of KDR protein] (PMID 35752269)
- the compound inhibits the reaction [VEGFA protein results in increased phosphorylation of KDR protein] (PMID 35752269)
- [bisdemethoxycurcumin co-treated with Curcumin co-treated with the compound] inhibits the reaction [VEGFA protein results in increased phosphorylation of MAPK1 protein] (PMID 35752269)
- the compound inhibits the reaction [VEGFA protein results in increased phosphorylation of MAPK1 protein] (PMID 35752269)
- [bisdemethoxycurcumin co-treated with Curcumin co-treated with the compound] inhibits the reaction [VEGFA protein results in increased phosphorylation of MAPK3 protein] (PMID 35752269)
- the compound inhibits the reaction [VEGFA protein results in increased phosphorylation of MAPK3 protein] (PMID 35752269)
- the compound results in decreased secretion of and results in decreased activity of MMP2 protein modified form (PMID 18495463)
- the compound results in decreased secretion of and results in decreased activity of MMP9 protein (PMID 18495463)
- the compound inhibits the reaction [Tetradecanoylphorbol Acetate results in increased expression of MSR1 mRNA] (PMID 23386263)
- the compound inhibits the reaction [Tetradecanoylphorbol Acetate results in increased expression of OLR1 mRNA] (PMID 23386263)
- Wortmannin promotes the reaction [the compound results in increased cleavage of PARP1 protein] (PMID 34291863)

Effects on cell and tissue processes:
- the compound results in decreased activation of protein kinase B activity, in Urinary Bladder, Cell Line, Tumor (PMID 34291863)
- Wortmannin promotes the reaction [the compound results in increased activation of protein kinase B activity], in Urinary Bladder, Cell Line, Tumor (PMID 34291863)
- the compound results in increased apoptotic process, in Kidney, Cell Line, Tumor (PMID 33582110)
- [the compound results in increased negative regulation of cell population proliferation] which results in decreased cell aggregation, in Urinary Bladder, Cell Line, Tumor (PMID 34291863)
- the compound results in decreased cell population proliferation, in Kidney, Cell Line, Tumor (PMID 33582110)
- the compound results in decreased cellular metabolic process, in Kidney, Cell Line, Tumor (PMID 33582110)
- the compound results in increased cellular response to DNA damage stimulus, in Kidney, Cell Line, Tumor (PMID 33582110)
- the compound results in increased cysteine-type endopeptidase activity, in Kidney, Cell Line, Tumor (PMID 33582110)
- the compound results in decreased Hsp90 protein binding, in Urinary Bladder, Cell Line, Tumor (PMID 34291863)
- [the compound results in decreased Hsp90 protein binding] which results in decreased expression of ERBB2 protein, in Urinary Bladder, Cell Line, Tumor (PMID 34291863)
- the compound inhibits the reaction [Copper results in increased lipoprotein lipid oxidation] (PMID 23386263)
- the compound inhibits the reaction [Tetradecanoylphorbol Acetate results in increased low-density lipoprotein particle clearance], in Macrophages, Cell Line, Tumor (PMID 23386263)
- the compound results in decreased low-density lipoprotein particle clearance, in Macrophages, Cell Line, Tumor (PMID 23386263)
- the compound affects mitotic spindle organization, in Kidney, Cell Line, Tumor (PMID 33582110)
- the compound promotes the reaction [Cisplatin results in increased negative regulation of cell population proliferation], in Urinary Bladder, Cell Line, Tumor (PMID 34291863)
- the compound promotes the reaction [Paclitaxel results in increased negative regulation of cell population proliferation], in Urinary Bladder, Cell Line, Tumor (PMID 34291863)
- the compound results in increased negative regulation of cell population proliferation, in Urinary Bladder, Cell Line, Tumor (PMID 34291863)
- the compound results in increased negative regulation of cell population proliferation, in Urinary Bladder, Epithelial Cells, Cell Line, Transformed (PMID 34291863)
- the compound results in increased negative regulation of estradiol secretion, in Placenta, Tumor Cells, Cultured (PMID 39746524)
- the compound results in increased negative regulation of mitotic cell cycle, in Urinary Bladder, Cell Line, Tumor (PMID 34291863)
- the compound analog inhibits the reaction [Thapsigargin results in increased neuron intrinsic apoptotic signaling pathway in response to endoplasmic reticulum stress], in Neural Stem Cells, Cell Line, Tumor (PMID 26264395)
- the compound results in increased positive regulation of apoptotic process, in Urinary Bladder, Cell Line, Tumor (PMID 34291863)
- the compound analog inhibits the reaction [Thapsigargin results in increased positive regulation of cytosolic calcium ion concentration], in Neural Stem Cells, Cell Line, Tumor (PMID 26264395)

Compound: demethoxycurcumin (MeSH C050229)
